A KEGG ortholog group

Reactions catalysed
* D-Galactarate <=> 5-Dehydro-4-deoxy-D-glucarate + H2O (R05608)

Pathways
* Ascorbate and aldarate metabolism (map00053)
* Metabolic pathways (map01100)

Functional classification
* Enzymes > 4. Lyases > 4.2  Carbon-oxygen lyases > 4.2.1  Hydro-lyases > 4.2.1.42  this ortholog

This ortholog is galactarate dehydratase.
KEGG ortholog K01708
Symbol: garD
EC: 4.2.1.42

Genes in model organisms
* Escherichia coli K-12 MG1655: garD
* Bacillus subtilis subsp. subtilis 168: garD

Cross-references
* COG: COG2721
* GO: 0008867

References
* Hubbard BK et al. Evolution of enzymatic activities in the enolase superfamily: characterization of the (D)-glucarate/galactarate catabolic pathway in Escherichia coli. Biochemistry 37:14369-75 (1998) PMID:9772162
